cytotoxic and regulatory T-cell molecule
KEGG ortholog K16361
Symbol: CRTAM, CD355

[Pathways]
  IgSF CAM signaling (map04517)

[Functional classification]
  KEGG Orthology (KO) > Brite Hierarchies > Protein families: signaling and cellular processes > Cell adhesion molecules
  KEGG Orthology (KO) > Brite Hierarchies > Protein families: signaling and cellular processes > CD molecules
  Cell adhesion molecules > Immunoglobulin superfamily > Nectin family
  CD molecules > Proteins

[Genes in model organisms]
  Homo sapiens (human): CRTAM
  Mus musculus (house mouse): Crtam
  Rattus norvegicus (rat): Crtam
  Danio rerio (zebrafish): crtam

[References]
  Patino-Lopez G et al. Human class-I restricted T cell associated molecule is highly expressed in the cerebellum and is a marker for activated NKT and CD8+ T lymphocytes. J Neuroimmunol 171:145-55 (2006) doi:10.1016/j.jneuroim.2005.09.017
